A human gene variant entry

Variations
  mutations; OmimVar: 603725

Networks
  Hypogonadotropic hypogonadism (nt06361)
  Mutation-inactivated FGF17 to RAS-ERK signaling pathway (N00877)

Diseases
  Hypogonadotropic hypogonadism (H00255)

This variant is FGF17 mutation.
KEGG variant 8822v1, Homo sapiens
Type: 
Gene: FGF17  fibroblast growth factor 17

References
  Miraoui H et al. Mutations in FGF17, IL17RD, DUSP6, SPRY4, and FLRT3 are identified in individuals with congenital hypogonadotropic hypogonadism. Am J Hum Genet 92:725-43 (2013) doi:10.1016/j.ajhg.2013.04.008
